Kinetic measurements of one enzymatic reaction
Serratula tinctoria: quercetin 3-O-methyltransferase (EC 2.1.1.76).
  - forward direction; pH 7.6, 30 °C; concentration(S-Adenosyl-L-methionine) 5e-06 to 4e-05 M, Km(S-Adenosyl-L-methionine) 4.5e-05 ± 1e-10 M, Km(Quercetin) 1.2e-05 ± 2.59e-07 M, Vmax 6.1e-08 ± 8e-12 mol s^-1 g^-1, Ki(3',4',5,7-Tetrahydroxy-3-methoxyflavone) 2.1e-05 M, kcat/Km(Quercetin) 1.58e+07 M^-1 s^-1, Ki(S-Adenosyl-L-methionine) 2.2e-06 M, concentration(Quercetin) 0 to 1e-05 M, Ki(S-Adenosyl-L-homocysteine) 3.3e-06 M

Reaction: S-Adenosyl-L-methionine + Quercetin <-> S-Adenosyl-L-homocysteine + 3',4',5,7-Tetrahydroxy-3-methoxyflavone (SABIO-RK)